Text mining of the figure suggests these Homo sapiens genes: COL1A2, COL1A1, TIMP1, MMP1, MMP9, PTEN, MIR21, MTOR

Caption: An overview of role of TGFβ in the pathogenesis of intestinal fibrosis. Additionally, ASP, Nobiletin, Olive phenols, TFA, and Huangqi decoction have an inhibitory effect on the MAPK pathway. Abbreviations: Rat sarcoma-small GTP-ase—Ras, Raf-1 proto-oncogene—Raf, mitogen-activated protein kinase kinase-1/2—MEK, extracellular signal-regulated kinases—ERK, phosphoinositide 3-kinase—PI3K, mammalian target of rapamycin—mTOR, epithelial–mesenchymal transition—EMT, phosphatase and tensin homolog—PTEN, tissue inhibitors metalloproteinases—TIMP, matrix metalloproteinases—MMP, collagen typeI alpha1/2—Col1A1/2 (↑—increased; ↓—decreased)
Paper: Phytochemical Compounds as Promising Therapeutics for Intestinal Fibrosis in Inflammatory Bowel Disease: A Critical Review. Aya A. Touny, et al. Nutrients. 2024 Nov;16(21). PMC11547603, F5
Pathway figure: An overview of role of TGFB in the pathogenesis of intestinal fibrosis
